Curated chemical-gene interactions, Comparative Toxicogenomics Database
Organism: Mus musculus

The compound results in increased expression of mRNA:
- Acadm, Acox1 (PMID 39617257)
- Angptl4, Plin2 (PMID 20516370)

The compound results in decreased expression of mRNA:
- Ccnd1, Myc, Tnf (PMID 27427494)

The compound results in increased expression of protein:
- Abcd3 (PMID 18593727)
- Lipe (PMID 20176998)

The compound results in increased activity of protein:
- Ppara (PMID 18593727)
- Ppard (PMID 20516370)

The compound results in decreased phosphorylation of protein:
- Mapk8 (PMID 39617257)

The compound results in increased cleavage of protein:
- Parp1 (PMID 27427494)

The compound results in decreased activity of protein:
- Ppard (PMID 30382123)

Interactions in context:
- PPARA protein promotes the reaction [the compound results in increased expression of ABCD3 protein] (PMID 18593727)
- the compound inhibits the reaction [Acetaminophen results in increased expression of ADGRE1 protein] (PMID 39617257)
- the compound inhibits the reaction [4-chloro-N-(2-((5-trifluoromethyl-2-pyridyl)sulfonyl)ethyl)benzamide promotes the reaction [PPARD protein binds to ANGPTL4 promoter]] (PMID 20516370)
- [the compound results in increased activity of PPARD protein] promotes the reaction [PPARD protein binds to ANGPTL4 promoter] (PMID 20516370)
- 4-chloro-N-(2-((5-trifluoromethyl-2-pyridyl)sulfonyl)ethyl)benzamide inhibits the reaction [the compound promotes the reaction [PPARD protein binds to ANGPTL4 promoter]] (PMID 20516370)
- 4-chloro-N-(2-((5-trifluoromethyl-2-pyridyl)sulfonyl)ethyl)benzamide inhibits the reaction [the compound results in increased expression of ANGPTL4 mRNA] (PMID 20516370)
- PPARD gene mutant form inhibits the reaction [the compound results in increased expression of ANGPTL4 mRNA] (PMID 20516370, 27765815)
- PPARD gene mutant form inhibits the reaction [4-chloro-N-(2-((5-trifluoromethyl-2-pyridyl)sulfonyl)ethyl)benzamide inhibits the reaction [the compound results in increased expression of ANGPTL4 mRNA]] (PMID 20516370)
- the compound inhibits the reaction [Acetaminophen results in increased expression of and results in increased cleavage of CASP1 protein] (PMID 39617257)
- [Acetylcysteine co-treated with the compound] inhibits the reaction [Acetaminophen results in increased expression of and results in increased cleavage of CASP1 protein] (PMID 39617257)
- the compound inhibits the reaction [Acetaminophen results in increased expression of CCL2 mRNA] (PMID 39617257)
- the compound inhibits the reaction [Carbon Tetrachloride results in increased expression of CCL2 mRNA] (PMID 18622026)
- [the compound binds to and results in increased activity of PPARD protein] which results in decreased expression of CCNB1 protein (PMID 22473992)
- [the compound co-treated with Acetaminophen] results in increased expression of CD163 mRNA (PMID 39617257)
- [the compound binds to and results in increased activity of PPARD protein] inhibits the reaction [HRAS protein results in increased expression of CDK1 mRNA] (PMID 22473992)
- [the compound binds to and results in increased activity of PPARD protein] inhibits the reaction [HRAS protein results in increased expression of CDK1 protein] (PMID 22473992)
- [the compound binds to and results in increased activity of PPARD protein] which results in decreased expression of CDK1 protein (PMID 22473992)
- [the compound binds to and results in increased activity of PPARD protein] inhibits the reaction [HRAS protein results in increased expression of CENPA protein] (PMID 22473992)
- [the compound binds to and results in increased activity of PPARD protein] inhibits the reaction [HRAS protein results in increased expression of CHEK1 mRNA] (PMID 22473992)
- [the compound binds to and results in increased activity of PPARD protein] inhibits the reaction [HRAS protein results in increased expression of CHEK1 protein] (PMID 22473992)
- [the compound binds to and results in increased activity of PPARD protein] which results in decreased expression of CHEK1 protein (PMID 22473992)
- [the compound co-treated with Acetaminophen] results in increased expression of CPT1A mRNA (PMID 39617257)
- the compound inhibits the reaction [Copper results in increased expression of CXCL2 mRNA] (PMID 21765606)
- [the compound co-treated with Acetaminophen] results in increased expression of CYP2E1 protein (PMID 39617257)
- the compound inhibits the reaction [Acetaminophen results in increased expression of DDIT3 protein] (PMID 39617257)
- [the compound binds to and results in increased activity of PPARD protein] which results in decreased expression of E2F1 protein (PMID 22473992)
- the compound inhibits the reaction [Acetaminophen results in increased activity of GPT protein] (PMID 39617257)
- [the compound binds to and results in increased activity of PPARD protein] inhibits the reaction [HRAS protein results in increased expression of H2AZ1 mRNA] (PMID 22473992)
- [the compound binds to and results in increased activity of PPARD protein] inhibits the reaction [HRAS protein results in increased expression of H2AZ1 protein] (PMID 22473992)
- [the compound binds to and results in increased activity of PPARD protein] which results in decreased expression of H2AZ1 protein (PMID 22473992)
- the compound inhibits the reaction [Acetaminophen results in increased expression of HMOX1 protein] (PMID 39617257)
- [the compound binds to and results in increased activity of PPARD protein] inhibits the reaction [HRAS protein results in increased expression of NEK2 protein] (PMID 22473992)
- the compound inhibits the reaction [Acetaminophen results in increased expression of and results in increased cleavage of IL1B protein] (PMID 39617257)
- the compound inhibits the reaction [Acetaminophen results in increased expression of IL1B mRNA] (PMID 39617257)
- [the compound binds to and results in increased activity of PPARD protein] which results in increased expression of KRT1 mRNA (PMID 19748995)
- PPARD protein mutant form inhibits the reaction [[the compound binds to and results in increased activity of PPARD protein] which results in increased expression of KRT1 mRNA] (PMID 19748995)
- [[the compound binds to and results in increased activity of PPARD protein] co-treated with [nimesulide results in decreased activity of PTGS2 protein]] results in increased expression of KRT10 mRNA (PMID 19748995)
- [the compound binds to and results in increased activity of PPARD protein] which results in increased expression of KRT10 mRNA (PMID 19748995)
- PPARD protein mutant form inhibits the reaction [[the compound binds to and results in increased activity of PPARD protein] which results in increased expression of KRT10 mRNA] (PMID 19748995)
- PPARD promotes the reaction [the compound results in increased expression of LIPE protein] (PMID 20176998)
- the compound inhibits the reaction [Acetaminophen results in increased phosphorylation of MAPK8 protein] (PMID 39617257)
- the compound inhibits the reaction [Acetaminophen results in increased expression of NLRP3 protein] (PMID 39617257)
- the compound inhibits the reaction [Acetaminophen results in increased expression of NOS2 mRNA] (PMID 39617257)
- the compound inhibits the reaction [Acetaminophen results in increased expression of NQO1 protein] (PMID 39617257)
- [the compound binds to and results in increased activity of PPARD protein] which results in increased expression of PLIN2 mRNA (PMID 19748995)
- the compound inhibits the reaction [4-chloro-N-(2-((5-trifluoromethyl-2-pyridyl)sulfonyl)ethyl)benzamide promotes the reaction [PPARD protein binds to PLIN2 promoter]] (PMID 20516370)
- [the compound results in increased activity of PPARD protein] promotes the reaction [PPARD protein binds to PLIN2 promoter] (PMID 20516370)
- 4-chloro-N-(2-((5-trifluoromethyl-2-pyridyl)sulfonyl)ethyl)benzamide inhibits the reaction [the compound promotes the reaction [PPARD protein binds to PLIN2 promoter]] (PMID 20516370)
- 4-chloro-N-(2-((5-trifluoromethyl-2-pyridyl)sulfonyl)ethyl)benzamide inhibits the reaction [the compound results in increased expression of PLIN2 mRNA] (PMID 20516370)
- PPARD gene mutant form inhibits the reaction [4-chloro-N-(2-((5-trifluoromethyl-2-pyridyl)sulfonyl)ethyl)benzamide inhibits the reaction [the compound results in increased expression of PLIN2 mRNA]] (PMID 20516370)
- PPARD protein mutant form inhibits the reaction [[the compound binds to and results in increased activity of PPARD protein] which results in increased expression of PLIN2 mRNA] (PMID 19748995)
- PPARD protein mutant form inhibits the reaction [the compound results in increased expression of PLIN2 mRNA] (PMID 27427494)
- PPARA protein results in increased susceptibility to the compound (PMID 18593727)
- the compound binds to and results in increased activity of PPARD protein (PMID 18593727, 19577614)
- [the compound co-treated with Acetaminophen] results in increased expression of PPARD mRNA (PMID 39617257)
- the compound inhibits the reaction [Lipopolysaccharides results in increased expression of PPARD mRNA] (PMID 27427494)
- [[nimesulide results in decreased activity of PTGS2 protein] co-treated with [the compound binds to and results in increased activity of PPARD protein]] results in decreased abundance of Dinoprostone (PMID 19748995)
- PPARD protein affects the susceptibility to the compound (PMID 18622026)
- PPARD protein promotes the reaction [the compound results in increased expression of SLC25A20 mRNA] (PMID 19577614)
- [the compound co-treated with Acetylcysteine] inhibits the reaction [Acetaminophen results in increased expression of PYCARD protein] (PMID 39617257)
- the compound inhibits the reaction [Acetaminophen results in increased expression of PYCARD protein] (PMID 39617257)
- the compound inhibits the reaction [Acetaminophen results in increased phosphorylation of RELA protein] (PMID 39617257)
- the compound inhibits the reaction [Acetaminophen results in increased expression of SOD1 protein] (PMID 39617257)
- the compound inhibits the reaction [Acetaminophen results in increased expression of TNF mRNA] (PMID 39617257)
- the compound inhibits the reaction [Acetaminophen results in increased expression of TNF protein] (PMID 39617257)
- the compound inhibits the reaction [Carbon Tetrachloride results in increased expression of TNF mRNA] (PMID 18622026)
- the compound inhibits the reaction [Copper results in increased expression of TNF mRNA] (PMID 21765606)

Effects on cell and tissue processes:
- the compound results in decreased adipose tissue development, in Adipocytes, Cells, Cultured (PMID 20176998)
- PPARD promotes the reaction [the compound results in decreased adipose tissue development], in Adipocytes, Cells, Cultured (PMID 20176998)
- [the compound binds to and results in increased activity of PPARD protein] which affects cell cycle, in Keratinocytes, Cell Line (PMID 19748995)
- [[nimesulide results in decreased activity of PTGS2 protein] co-treated with [the compound binds to and results in increased activity of PPARD protein]] affects cell cycle, in Keratinocytes, Cell Line (PMID 19748995)
- [[the compound binds to and results in increased activity of PPARD protein] co-treated with [nimesulide results in decreased activity of PTGS2 protein]] affects cell differentiation, in Keratinocytes (PMID 19748995)
- [the compound binds to and results in increased activity of PPARD protein] which results in decreased cell population proliferation, in Keratinocytes, Cell Line (PMID 19748995)
- [nimesulide co-treated with the compound] results in decreased cell population proliferation, in Skin (PMID 19748995)
- [[nimesulide results in decreased activity of PTGS2 protein] co-treated with [the compound binds to and results in increased activity of PPARD protein]] results in decreased cell population proliferation, in Skin (PMID 19748995)
- [[nimesulide results in decreased activity of PTGS2 protein] co-treated with [the compound binds to and results in increased activity of PPARD protein]] results in decreased cell population proliferation, in Keratinocytes, Cell Line (PMID 19748995)
- the compound inhibits the reaction [Acetaminophen results in increased detection of oxidative stress], in Liver (PMID 39617257)
- the compound inhibits the reaction [[Acetaminophen results in increased detection of oxidative stress] which results in increased abundance of Malondialdehyde], in Liver (PMID 39617257)
- the compound inhibits the reaction [Acetaminophen results in increased L-alanine:2-oxoglutarate aminotransferase activity], in Serum (PMID 39617257)
- the compound inhibits the reaction [[Acetaminophen results in increased L-alanine:2-oxoglutarate aminotransferase activity] which results in increased activity of GPT protein], in Serum (PMID 39617257)
- Acetylcysteine promotes the reaction [the compound inhibits the reaction [[Acetaminophen results in increased L-alanine:2-oxoglutarate aminotransferase activity] which results in increased activity of GPT protein]], in Serum (PMID 39617257)
- the compound inhibits the reaction [Acetaminophen results in increased L-aspartate:2-oxoglutarate aminotransferase activity], in Serum (PMID 39617257)
- the compound inhibits the reaction [Acetaminophen results in increased necrotic cell death], in Hepatocytes (PMID 39617257)
- [the compound binds to and results in increased activity of PPARD protein] which results in increased negative regulation of mitotic cell cycle, in Keratinocytes, Cells, Cultured (PMID 22473992)
- the compound results in increased paracrine signaling, in Liver (PMID 27765815)
- the compound results in increased paracrine signaling, in Kupffer Cells, Cells, Cultured (PMID 27765815)
- [the compound results in increased paracrine signaling] inhibits the reaction [Ethanol results in increased expression of CYP2B10 mRNA], in Liver (PMID 27765815)
- [the compound results in increased paracrine signaling] inhibits the reaction [Ethanol results in increased expression of CYP2B10 mRNA], in Hepatocytes, Cells, Cultured (PMID 27765815)
- [the compound results in increased paracrine signaling] inhibits the reaction [Ethanol results in increased expression of CYP2B10 protein], in Liver (PMID 27765815)
- PPARD gene mutant form inhibits the reaction [the compound results in increased paracrine signaling], in Liver (PMID 27765815)
- PPARD gene mutant form inhibits the reaction [the compound results in increased paracrine signaling], in Kupffer Cells, Cells, Cultured (PMID 27765815)
- PPARD gene mutant form inhibits the reaction [[the compound results in increased paracrine signaling] inhibits the reaction [Ethanol results in increased expression of CYP2B10 mRNA]], in Liver (PMID 27765815)
- PPARD gene mutant form inhibits the reaction [[the compound results in increased paracrine signaling] inhibits the reaction [Ethanol results in increased expression of CYP2B10 mRNA]], in Hepatocytes, Cells, Cultured (PMID 27765815)
- PPARD gene mutant form inhibits the reaction [[the compound results in increased paracrine signaling] inhibits the reaction [Ethanol results in increased expression of CYP2B10 protein]], in Liver (PMID 27765815)
- [the compound binds to and results in increased activity of PPARD protein] which affects positive regulation of cell population proliferation, in Keratinocytes, Cells, Cultured (PMID 22473992)

Compound: (4-(((2-(3-fluoro-4-(trifluoromethyl)phenyl)-4-methyl-1,3-thiazol-5-yl)methyl)sulfanyl)-2-methylphenoxy)acetic acid (MeSH C479979)
